A KEGG ortholog group

## Reactions catalysed
- N1-Hydroxy-N1-succinylputrescine + Oxygen + NADH <=> 4-[[(3S)-4-Amino-3-hydroxybutyl]-hydroxyamino]-4-oxobutanoic acid + H2O + NAD+ (R13589)
- N1-Hydroxy-N1-succinylputrescine + Oxygen + NADPH <=> 4-[[(3S)-4-Amino-3-hydroxybutyl]-hydroxyamino]-4-oxobutanoic acid + H2O + NADP+ (R13590)

## Pathways
- Biosynthesis of various siderophores (map00975)
- Metabolic pathways (map01100)
- Biosynthesis of secondary metabolites (map01110)

## Modules
- Alcaligin biosynthesis, putrescine => alcaligin (M01056)

The ortholog described above: hydroxy-succinyl-putrescine oxygenase
KEGG ortholog K28699
Symbol: alcE
EC: 1.14.13.-
